beta-1,3-galactosyltransferase 5
KEGG ortholog K03877
Symbol: B3GALT5
EC: 2.4.1.-

Reactions catalysed:
  UDP-D-galactose + Globoside <=> UDP + Galactosylgloboside (R05964)
  UDP-D-galactose + Lc3Cer <=> UDP + Lc4Cer (R06006)

Pathways:
  Glycosphingolipid biosynthesis - lacto and neolacto series (map00601)
  Glycosphingolipid biosynthesis - globo and isoglobo series (map00603)
  Metabolic pathways (map01100)

Modules:
  Glycosphingolipid biosynthesis, lacto-series, LacCer => Lc4Cer (M00070)

Functional classification:
  KEGG Orthology (KO) > Brite Hierarchies > Protein families: metabolism > Glycosyltransferases
  Glycosyltransferases > Glycan extension > Type 1 chain
  Glycosyltransferase reactions [br08203.html] > Galactosyltransferase reactions

Genes in model organisms:
  Homo sapiens (human): B3GALT5
  Mus musculus (house mouse): B3galt5
  Rattus norvegicus (rat): B3galt5

Cross-references:
  GO: 0008499
  CAZy: GT31

References:
  Zhou D et al. Molecular cloning of a human UDP-galactose:GlcNAcbeta1,3GalNAc beta1, 3 galactosyltransferase gene encoding an O-linked core3-elongation enzyme. Eur J Biochem 263:571-6 (1999) doi:10.1046/j.1432-1327.1999.00541.x
